Caption: Scheme of the Na+-dependent citrate fermentation pathway. Citrate is transported into the cell in symport with Na+ ions by CitS (step 1) and split into acetate and oxaloacetate by citrate lyase CitDEF (step 2). Decarboxylation of oxaloacetate into pyruvate by Na+-transporting oxaloacetate decarboxylase, OadGAB (step 3), restores the Na+ gradient and produces pyruvate. Pyruvate-formate lyase PflD splits pyruvate into formate and acetyl-CoA (step 4), which is further converted into acetylphosphate by phosphotransacetylase Pta (step 5). Dephosphorylation of acetylphosphate by acetate kinase AckA (step 6) yields ATP, resulting in energy conservation. The enzymes are indicated by their standard gene names, where available. The fermentation end products are boxed. See reference for more details.
Paper: Sodium Ion Cycle in Bacterial Pathogens: Evidence from Cross-Genome Comparisons. Claudia C. Häse, et al. Microbiol Mol Biol Rev. 2001 Sep;65(3):353-370. PMC99031, F4
Pathway figure: Scheme of the Na+-dependent citrate fermentation pathway
